Olfr1057 (MGI:MGI:3030891)
Organism: Mus musculus
Type: Gene Ontology causal activity model

Annotated activities:
- Or8j3b acts causally upstream of or within sensory perception of smell [PMID 14611657]
- Or8j3b acts causally upstream of or within G protein-coupled receptor signaling pathway [PMID 14611657]
- Or8j3b has olfactory receptor activity [PMID 14611657]
Other statements:
- Or8j3b (located in membrane) [PMID 14611657]